# AraR regulon

Organism: Lactobacillus sakei subsp. sakei 23K
Source: RegPrecise 3
Regulator type: Transcription factor
Regulation mode: repressor
Size: 3 genes in 1 operons
Method: comparative genomics reconstruction; positions are relative to the first gene's start codon

Regulated operons:
- araE-araK-araD. Sites: ATAATTATTCGAATAAATAA at -250 (score 5.7); ATATTGATTCGAATCAAAAA at -150 (score 4.6); TGATTTATTCGAATGAAAGT at -121 (score 4.7). Genes: araE (LSA1860): L-arabinose-proton symporter; araK (LSA1859): Ribulokinase (EC 2.7.1.16); araD (LSA1857): L-ribulose-5-phosphate 4-epimerase (EC 5.1.3.4).

Biological process: Arabinose utilization
Effector: Arabinose
Regulator family: GntR/Others
Regulator locus tag: LSA1861
Regulog: AraR - Lactobacillaceae
